Organism: Homo sapiens
Source: CORUM
Cell line: HEK293 cells
Purification: coimmunoprecipitation
Reference: PMID 28638935

Subunits (2):
- MAPK8IP1 (mitogen-activated protein kinase 8 interacting protein 1): C-Jun-amino-terminal kinase-interacting protein 1
- MAPK8IP2 (mitogen-activated protein kinase 8 interacting protein 2): C-Jun-amino-terminal kinase-interacting protein 2

Complex: JIP1-JIP2 complex
Functions: regulation of anterograde axonal transport of mitochondrion
